MIBiG BGC0001994: β-ethynylserine

Organism: Streptomyces cattleya NRRL 8057 = DSM 46488 (NCBI taxon 1003195)
Biosynthetic class: other
Locus: NC_016113.1, positions 1125448-1132417. Evidence linking the locus to the compound: Heterologous expression
Annotation: completeness unknown, quality questionable.

Compounds
β-ethynylserine: C5H7NO3, 129.0426 Da; SMILES C#C[C@H]([C@@H](C(=O)O)N)O; bioactivity: antibacterial; database ids pubchem:127838

Genes, in cluster order
SCAT_RS04910 (WP_014151493.1; 297 aa, - strand): DMT family transporter. predicted role: transport
SCAT_RS04915 (WP_157894788.1; 473 aa, + strand): peptide ligase PGM1-related protein. predicted role: biosynthetic, additional; domains ATP-grasp_3
SCAT_RS04920 (WP_014626851.1; 480 aa, - strand): PLP-dependent transferase. predicted role: biosynthetic, additional
SCAT_RS04925 (WP_014151496.1; 257 aa, - strand): iron-containing redox enzyme family protein
SCAT_RS04930 (WP_014626850.1; 242 aa, - strand): hypothetical protein
SCAT_RS04935 (WP_014151498.1; 268 aa, + strand): hypothetical protein

References: PMID 30867596